Dlx6os1 (MGI:MGI:2443217)
Organism: Mus musculus
Type: Gene Ontology causal activity model

Annotated activities:
- Dlx6os1 acts causally upstream of or within positive regulation of transcription by RNA polymerase II (input Dlx6) [genetic interaction: PMID 16705037]
- Dlx6os1 acts causally upstream of or within positive regulation of transcription by RNA polymerase II (input Dlx5) [genetic interaction: PMID 16705037]
- Dlx6os1 has protein binding; input Dlx2 [physical interaction: PMID 16705037]
Other statements:
- Dlx6os1 (located in nucleus) [direct assay: PMID 16705037]